glycerol-3-phosphate to cytochrome bo oxidase electron transfer in an organism that the file does not name
Subsystem of OptFlux repository model iMF721, a genome-scale metabolic model of an organism that the file does not name. It holds 2 reactions and 1 gene.
The model file names no subsystems; reactions are grouped by the subsystem or pathway that their identifiers have in BiGG, VMH, KEGG or MetaCyc, so a group may be only a fragment of its pathway.

reaction | equation | compartment | EC | gene rule | PMID
glycerol-3-phosphate dehydrogenase (ubiquinone-8) | Glycerol-3-phosphate + Ubiquinone-8 -> Glycerone-phosphate + Ubiquinol-8 | cytosol | 1.1.5.3, 1.1.99.5 | PSHAa0189 | -
glycerol-3-phosphate dehydrogenase (demethylmenaquinone-8) | Glycerol-3-phosphate + 2-Demethylmenaquinone 8 -> Glycerone-phosphate + 2-Demethylmenaquinol 8 | cytosol | 1.1.5.3, 1.1.99.5 | PSHAa0189 | -